SynGO synapse annotation of Rpl14
Organism: Mus musculus
Type: Gene Ontology causal activity model
Rationale: Suppl. Table S1 row 3371. Experimental description: "In-depth protein profiling of the postsynaptic density from mouse hippocampus using data-independent acquisition proteomics."
Gene products: Rpl14

Annotated activities:
1. activity of Rpl14 [cell fractionation, mass spectrometry: PMID 25211037]
   occurs in: synapse (part of hippocampal formation) [PMID 25211037]